Oxidative phosphorylation in Aspergillus nidulans (Emericella nidulans)

Class: Energy metabolism

Member: Cytochrome c oxidase subunit 1, gene cox1, UniProt P00402, EC 7.1.1.9
  4 Fe(II)-[cytochrome c] + O2 + 8 H(+)(in) => 4 Fe(III)-[cytochrome c] + 2 H2O + 4 H(+)(out) [RHEA:11436]
  Cofactors: heme, Cu cation
  Location: Mitochondrion inner membrane; Multi-pass membrane protein
  Function: Component of the cytochrome c oxidase, the last enzyme in the mitochondrial electron transport chain which drives oxidative phosphorylation. The respiratory chain contains 3 multisubunit complexes succinate dehydrogenase (complex II, CII), ubiquinol-cytochrome c oxidoreductase (cytochrome b-c1 complex, complex III, CIII) and cytochrome c oxidase (complex IV, CIV), that cooperate to transfer electrons derived from NADH and succinate to molecular oxygen, creating an electrochemical gradient over the inner membrane that drives transmembrane transport and the ATP synthase. Cytochrome c oxidase is the component of the respiratory chain that catalyzes the reduction of oxygen to water. Electrons originating from reduced cytochrome c in the intermembrane space (IMS) are transferred via the dinuclear copper A center (CU(A)) of subunit 2 and heme A of subunit 1 to the active site in subunit 1, a binuclear center (BNC) formed by heme A3 and copper B (CU(B)). The BNC reduces molecular oxygen to 2 water molecules using 4 electrons from cytochrome c in the IMS and 4 protons from the mitochondrial matrix.
  Evidence for the pathway: by similarity
